Left side:
- 2-hydroxy-7-methyl-6-oxo-(2E,4E)-octadienoate [(2E,4Z)-2-hydroxy-7-methyl-6-oxo-2,4-octadienoate]: CHEBI:79380; formula C9H11O4, charge -1; SMILES CC(C)C(=O)/C=C\C=C(\O)C(=O)[O-]
- H2O [water]: CHEBI:15377; formula H2O, charge 0; SMILES O
Right side:
- 2-oxopent-4-enoate: CHEBI:11641; formula C5H5O3, charge -1; SMILES C=CCC(=O)C(=O)[O-]
- 2-methylpropanoate [isobutyrate]: CHEBI:48944; formula C4H7O2, charge -1; SMILES CC(C)C(=O)[O-]
- H(+) [hydron]: CHEBI:15378; formula H, charge 1; SMILES [H+]
Reaction SMILES (left to right): CC(C)C(=O)/C=C\C=C(\O)C(=O)[O-].[H]O[H]>>C=CCC(=O)C(=O)[O-].CC(C)C(=O)[O-].[H+]
Status: approved, chemically balanced.

These participants make up RHEA:42576: 2-hydroxy-7-methyl-6-oxo-(2E,4E)-octadienoate + H2O = 2-oxopent-4-enoate + 2-methylpropanoate + H(+)
Cross-references: KEGG R05364; MetaCyc RXN-668
Comment: Reaction catalysed by HOMODA hydrolase (CmtE)
